Published model iRS605_fixed: Transport
Organism: an organism that the file does not name
71 reactions.
The model file names no subsystems; reactions are grouped by the subsystem or pathway that their identifiers have in BiGG, VMH, KEGG or MetaCyc, so a group may be only a fragment of its pathway.

1. adenosine transport in via proton symport
   Adenosine [extracellular space] + H+ [extracellular space] -> Adenosine [cytosol] + H+ [cytosol]

2. Arginine/ornithine antiporter
   L-Arginine [extracellular space] + L-Ornithine [cytosol] <-> L-Arginine [cytosol] + L-Ornithine [extracellular space]

3. ATPase
   ADP [cytosol] + 3 H+ [extracellular space] + Phosphate [cytosol] <-> ATP [cytosol] + H2O [cytosol] + 2 H+ [cytosol]

4. Bile acid transport in via sodium symport
   Bile acid [extracellular space] + Sodium [extracellular space] -> Bile acid [cytosol] + Sodium [cytosol]

5. butanesulfonate transport via ABC system
   ATP [cytosol] + butanesulfonate [extracellular space] + H2O [cytosol] -> ADP [cytosol] + butanesulfonate [cytosol] + H+ [cytosol] + Phosphate [cytosol]

6. choline transport in/out via proton symport
   Choline [extracellular space] + H+ [extracellular space] <-> Choline [cytosol] + H+ [cytosol]

7. cytochrome-c reductase (menaquinol 7: 1 protons)
   2 Ferricytochrome c [cytosol] + Menaquinol 7 [cytosol] -> 2 Ferrocytochrome c [cytosol] + H+ [cytosol] + H+ [extracellular space] + Menaquinone 7 [cytosol]

8. cytidine transport in via proton symport
   Cytidine [extracellular space] + H+ [extracellular space] -> Cytidine [cytosol] + H+ [cytosol]

9. chloride ion transport out via diffusion
   Chloride [extracellular space] <-> Chloride [cytosol]

10. D-ala-D-ala Dipeptide transport via ABC system
   D-Alanyl-D-alanine [extracellular space] + ATP [cytosol] + H2O [cytosol] -> ADP [cytosol] + D-Alanyl-D-alanine [cytosol] + H+ [cytosol] + Phosphate [cytosol]

11. Dipeptide transport via ABC system (ala-asp)
   ala-L-asp-L [extracellular space] + ATP [cytosol] + H2O [cytosol] -> ADP [cytosol] + ala-L-asp-L [cytosol] + H+ [cytosol] + Phosphate [cytosol]

12. Dipeptide transport via ABC system (gly-glu)
   ATP [cytosol] + gly-glu-L [extracellular space] + H2O [cytosol] -> ADP [cytosol] + gly-glu-L [cytosol] + H+ [cytosol] + Phosphate [cytosol]

13. Dipeptide transport via ABC system (gly-met)
   ATP [cytosol] + Gly-Met [extracellular space] + H2O [cytosol] -> ADP [cytosol] + Gly-Met [cytosol] + H+ [cytosol] + Phosphate [cytosol]

14. Dipeptide transport via ABC system (met-ala)
   ATP [cytosol] + H2O [cytosol] + met-L-ala-L [extracellular space] -> ADP [cytosol] + H+ [cytosol] + met-L-ala-L [cytosol] + Phosphate [cytosol]

15. Dipeptide transport via ABC system (gly-asp)
   ATP [cytosol] + gly-asp-L [extracellular space] + H2O [cytosol] -> ADP [cytosol] + gly-asp-L [cytosol] + H+ [cytosol] + Phosphate [cytosol]

16. Dipeptide transport via ABC system (gly-pro-L)
   ATP [cytosol] + gly-pro-L [extracellular space] + H2O [cytosol] -> ADP [cytosol] + gly-pro-L [cytosol] + H+ [cytosol] + Phosphate [cytosol]

17. Dipeptide transport via ABC system (cgly)
   ATP [cytosol] + Cys-Gly [extracellular space] + H2O [cytosol] -> ADP [cytosol] + Cys-Gly [cytosol] + H+ [cytosol] + Phosphate [cytosol]

18. Dipeptide transport via ABC system (ala-gln)
   Ala-Gln [extracellular space] + ATP [cytosol] + H2O [cytosol] -> ADP [cytosol] + Ala-Gln [cytosol] + H+ [cytosol] + Phosphate [cytosol]

19. Dipeptide transport via ABC system (ala-glu)
   ala-L-glu-L [extracellular space] + ATP [cytosol] + H2O [cytosol] -> ADP [cytosol] + ala-L-glu-L [cytosol] + H+ [cytosol] + Phosphate [cytosol]

20. Dipeptide transport via ABC system (ala-gly)
   L-alanylglycine [extracellular space] + ATP [cytosol] + H2O [cytosol] -> L-alanylglycine [cytosol] + ADP [cytosol] + H+ [cytosol] + Phosphate [cytosol]

21. Dipeptide transport via ABC system (ala-his)
   Ala-His [extracellular space] + ATP [cytosol] + H2O [cytosol] -> ADP [cytosol] + Ala-His [cytosol] + H+ [cytosol] + Phosphate [cytosol]

22. Dipeptide transport via ABC system (ala-leu)
   Ala-Leu [extracellular space] + ATP [cytosol] + H2O [cytosol] -> ADP [cytosol] + Ala-Leu [cytosol] + H+ [cytosol] + Phosphate [cytosol]

23. Dipeptide transport via ABC system (ala-thr)
   ala-L-Thr-L [extracellular space] + ATP [cytosol] + H2O [cytosol] -> ADP [cytosol] + ala-L-Thr-L [cytosol] + H+ [cytosol] + Phosphate [cytosol]

24. Dipeptide transport via ABC system (gly-asn)
   ATP [cytosol] + gly-asn-L [extracellular space] + H2O [cytosol] -> ADP [cytosol] + gly-asn-L [cytosol] + H+ [cytosol] + Phosphate [cytosol]

25. Dipeptide transport via ABC system (gly-gln)
   ATP [cytosol] + Gly-Gln [extracellular space] + H2O [cytosol] -> ADP [cytosol] + Gly-Gln [cytosol] + H+ [cytosol] + Phosphate [cytosol]

26. ethanesulfonate transport via ABC system
   ATP [cytosol] + ethanesulfonate [extracellular space] + H2O [cytosol] -> ADP [cytosol] + ethanesulfonate [cytosol] + H+ [cytosol] + Phosphate [cytosol]

27. iron (II) transport via ABC system
   ATP [cytosol] + Fe2+ [extracellular space] + H2O [cytosol] -> ADP [cytosol] + Fe2+ [cytosol] + H+ [cytosol] + Phosphate [cytosol]

28. fumarate transport in/out via sodium symport
   Fumarate [extracellular space] + Sodium [extracellular space] <-> Fumarate [cytosol] + Sodium [cytosol]

29. galactarate transport in via proton symport
   D-Galactarate [extracellular space] + H+ [extracellular space] -> D-Galactarate [cytosol] + H+ [cytosol]

30. D-galactose transport in via proton symport
   D-Galactose [extracellular space] + H+ [extracellular space] -> D-Galactose [cytosol] + H+ [cytosol]

31. D-glucose transport via PEP:Pyr PTS
   D-Glucose [extracellular space] + Phosphoenolpyruvate [cytosol] -> D-Glucose 6-phosphate [cytosol] + Pyruvate [cytosol]

32. glycerol-3-phosphate transport in via proton symport
   sn-Glycerol 3-phosphate [extracellular space] + H+ [extracellular space] -> sn-Glycerol 3-phosphate [cytosol] + H+ [cytosol]

33. betaine (glycine betaine) transport in/out via proton symport
   Glycine betaine [extracellular space] + H+ [extracellular space] <-> Glycine betaine [cytosol] + H+ [cytosol]

34. glycerol transport in/out via diffusion reversible
   Glycerol [cytosol] <-> Glycerol [extracellular space]

35. glycine transport in/out via proton symport
   Glycine [extracellular space] + H+ [extracellular space] <-> Glycine [cytosol] + H+ [cytosol]

36. Glutathione export via ABC system
   ATP [cytosol] + Reduced glutathione [cytosol] + H2O [cytosol] -> ADP [cytosol] + Reduced glutathione [extracellular space] + H+ [cytosol] + Phosphate [cytosol]

37. H2O transport via diffusion
   H2O [extracellular space] <-> H2O [cytosol]

38. hexanesulfonate transport via ABC system
   ATP [cytosol] + H2O [cytosol] + hexanesulfonate [extracellular space] -> ADP [cytosol] + H+ [cytosol] + hexanesulfonate [cytosol] + Phosphate [cytosol]

39. Isethionate transport via ABC system
   ATP [cytosol] + H2O [cytosol] + Isethionate [extracellular space] -> ADP [cytosol] + H+ [cytosol] + Isethionate [cytosol] + Phosphate [cytosol]

40. potassium transport via ABC system, EC 3.6.3.10, 3.6.3.12
   ATP [cytosol] + H2O [cytosol] + K+ [extracellular space] -> ADP [cytosol] + H+ [cytosol] + K+ [cytosol] + Phosphate [cytosol]

41. potassium transport in/out via proton symport
   H+ [extracellular space] + K+ [extracellular space] <-> H+ [cytosol] + K+ [cytosol]

42. cysteate transport via ABC system
   L-Cysteate [extracellular space] + ATP [cytosol] + H2O [cytosol] -> L-Cysteate [cytosol] + ADP [cytosol] + H+ [cytosol] + Phosphate [cytosol]

43. malate/sodium symporter
   L-Malate [extracellular space] + Sodium [extracellular space] <-> L-Malate [cytosol] + Sodium [cytosol]

44. D-methionine transport via ABC system
   ATP [cytosol] + H2O [cytosol] + D-Methionine [extracellular space] -> ADP [cytosol] + H+ [cytosol] + D-Methionine [cytosol] + Phosphate [cytosol]

45. L-methionine transport via ABC system
   ATP [cytosol] + H2O [cytosol] + L-Methionine [extracellular space] -> ADP [cytosol] + H+ [cytosol] + L-Methionine [cytosol] + Phosphate [cytosol]

46. MOPS transport via ABC system
   ATP [cytosol] + H2O [cytosol] + MOPS [extracellular space] -> ADP [cytosol] + H+ [cytosol] + MOPS [cytosol] + Phosphate [cytosol]

47. methanesulfonate transport via ABC system
   ATP [cytosol] + H2O [cytosol] + Methanesulfonate [extracellular space] -> ADP [cytosol] + H+ [cytosol] + Methanesulfonate [cytosol] + Phosphate [cytosol]

48. NADH dehydrogenase (ubiquinone-8 & 3 protons)
   4 H+ [cytosol] + Nicotinamide adenine dinucleotide - reduced [cytosol] + Ubiquinone-8 [cytosol] -> 3 H+ [extracellular space] + Nicotinamide adenine dinucleotide [cytosol] + Ubiquinol-8 [cytosol]

49. sodium proton antiporter (H:NA is 1.5)
   3 H+ [extracellular space] + 2 Sodium [cytosol] -> 3 H+ [cytosol] + 2 Sodium [extracellular space]

50. sodium proton antiporter (H:NA is 2)
   2 H+ [extracellular space] + Sodium [cytosol] -> 2 H+ [cytosol] + Sodium [extracellular space]

51. sodium transport in/out via proton antiport (one H+)
   H+ [extracellular space] + Sodium [cytosol] <-> H+ [cytosol] + Sodium [extracellular space]

52. nickel transport via ABC system, EC 3.6.3.24
   ATP [cytosol] + H2O [cytosol] + Ni2+ [extracellular space] -> ADP [cytosol] + H+ [cytosol] + Ni2+ [cytosol] + Phosphate [cytosol]

53. orotate transport via sodium symport
   Sodium [extracellular space] + Orotate [extracellular space] <-> Sodium [cytosol] + Orotate [cytosol]

54. phosphate transport in/out via proton symporter
   H+ [extracellular space] + Phosphate [extracellular space] <-> H+ [cytosol] + Phosphate [cytosol]

55. L-proline transport in/out via proton symport
   H+ [extracellular space] + L-Proline [extracellular space] <-> H+ [cytosol] + L-Proline [cytosol]

56. putrescine transport via ABC system, EC 3.6.3.31
   ATP [cytosol] + H2O [cytosol] + Putrescine [extracellular space] -> ADP [cytosol] + H+ [cytosol] + Phosphate [cytosol] + Putrescine [cytosol]

57. Puromycin efflux  via ABC system
   ATP [cytosol] + H2O [cytosol] + Puromycin [cytosol] -> ADP [cytosol] + H+ [cytosol] + Phosphate [cytosol] + Puromycin [extracellular space]

58. D-ribose transport via ABC system, EC 3.6.3.17
   ATP [cytosol] + H2O [cytosol] + D-Ribose [extracellular space] -> ADP [cytosol] + H+ [cytosol] + Phosphate [cytosol] + D-Ribose [cytosol]

59. Nicotinamide riboside transport
   N-Ribosylnicotinamide [extracellular space] -> N-Ribosylnicotinamide [cytosol]

60. L-serine transport in/out via proton symport
   H+ [extracellular space] + L-Serine [extracellular space] <-> H+ [cytosol] + L-Serine [cytosol]

61. sulfate transport in via proton symport
   H+ [extracellular space] + Sulfate [extracellular space] -> H+ [cytosol] + Sulfate [cytosol]

62. succinate transporter in/out via sodium symport
   Sodium [extracellular space] + Succinate [extracellular space] <-> Sodium [cytosol] + Succinate [cytosol]

63. sulfoacetate transport via ABC system
   ATP [cytosol] + H2O [cytosol] + Sulfoacetate [extracellular space] -> ADP [cytosol] + H+ [cytosol] + Phosphate [cytosol] + Sulfoacetate [cytosol]

64. taurine transport via ABC system, EC 3.6.3.36
   ATP [cytosol] + H2O [cytosol] + Taurine [extracellular space] -> ADP [cytosol] + H+ [cytosol] + Phosphate [cytosol] + Taurine [cytosol]

65. thymidine transport in via proton symport
   H+ [extracellular space] + Thymidine [extracellular space] -> H+ [cytosol] + Thymidine [cytosol]

66. L-threonine transport in/out via proton symporter
   H+ [extracellular space] + L-Threonine [extracellular space] <-> H+ [cytosol] + L-Threonine [cytosol]

67. L-valine transport in/out via proton symport
   H+ [extracellular space] + L-Valine [extracellular space] <-> H+ [cytosol] + L-Valine [cytosol]

68. D-xylose transport in via proton symport
   H+ [extracellular space] + D-Xylose [extracellular space] -> H+ [cytosol] + D-Xylose [cytosol]

69. zinc transport in via ABC system
   ATP [cytosol] + H2O [cytosol] + Zinc [extracellular space] -> ADP [cytosol] + H+ [cytosol] + Phosphate [cytosol] + Zinc [cytosol]

70. L-cysteine transport via ABC system, EC 3.6.3.21
   ATP [cytosol] + L-Cysteine [extracellular space] + H2O [cytosol] -> ADP [cytosol] + L-Cysteine [cytosol] + H+ [cytosol] + Phosphate [cytosol]

71. L-cysteine export via ABC system
   ATP [cytosol] + L-Cysteine [cytosol] + H2O [cytosol] -> ADP [cytosol] + L-Cysteine [extracellular space] + H+ [cytosol] + Phosphate [cytosol]